acetamiprid
Bombyx mori, Comparative Toxicogenomics Database, MeSH C464485

Acetamiprid affects the expression of mRNA:
- CNC, CYP4M5, CYP6AB4, GSTD1, GSTE2, GSTE3, GSTE5, GSTZ2, KEAP1 (PMID 32169693)

Acetamiprid results in decreased expression of mRNA:
- AE48, CARE-11, CYP9A20 (PMID 32169693)

Effects on cell and tissue processes:
- acetamiprid results in increased glutathione transferase activity, in Embryo, Nonmammalian, Intestines (PMID 32169693)
